Inhibition of cGAS-STING signaling following phosphorylation of CGAS by AKT1 (Human)
Organism: Homo sapiens
Type: Gene Ontology causal activity model

Activities:
1. signaling adaptor activity, enabled by STING1 [PMID 25636800]
   input: TBK1 [PMID 25636800]; IRF3 [PMID 25636800]
   occurs in: endoplasmic reticulum-Golgi intermediate compartment membrane [PMID 25636800]
   part of: cGAS/STING signaling pathway [PMID 25636800]
   small-molecule activator (+): 2'-3'-cGAMP(2-)
2. protein serine/threonine kinase activity, enabled by AKT1 [PMID 26440888]
   input: CGAS [PMID 26440888]
   part of: negative regulation of cGAS/STING signaling pathway [PMID 26440888]
   directly negatively regulates (-) step 4 (CGAS 2',3'-cyclic GMP-AMP synthase activity) [PMID 26440888]
3. molecular condensate scaffold activity, enabled by CGAS [PMID 32911482, PMID 32912999]
   part of: cGAS/STING signaling pathway [PMID 32911482, PMID 32912999]
   directly positively regulates (+) step 4 (CGAS 2',3'-cyclic GMP-AMP synthase activity) [PMID 30842659, PMID 30842662]
4. 2',3'-cyclic GMP-AMP synthase activity, enabled by CGAS [PMID 32911482, PMID 32912999]
   output: 2'-3'-cGAMP(2-) [PMID 32911482]
   part of: cGAS/STING signaling pathway [PMID 32911482, PMID 32912999]

Gene products: AKT1, CGAS, IRF3, STING1, TBK1